cyclopentylamine + NADP(+) + H2O = cyclopentanone + NH4(+) + NADPH + H(+)
Rhea reaction RHEA:77055

Left side:
- cyclopentylamine [cyclopentylammonium]: CHEBI:195511; formula C5H12N, charge 1; SMILES [NH3+]C1CCCC1
- NADP(+) [NADP(3−)]: CHEBI:58349; formula C21H25N7O17P3, charge -3; SMILES NC(=O)c1ccc[n+]([C@@H]2O[C@H](COP(=O)([O-])OP(=O)([O-])OC[C@H]3O[C@@H](n4cnc5c(N)ncnc54)[C@H](OP(=O)([O-])[O-])[C@@H]3O)[C@@H](O)[C@H]2O)c1
- H2O [water]: CHEBI:15377; formula H2O, charge 0; SMILES O
Right side:
- cyclopentanone: CHEBI:16486; formula C5H8O, charge 0; SMILES O=C1CCCC1
- NH4(+) [ammonium]: CHEBI:28938; formula H4N, charge 1; SMILES [NH4+]
- NADPH [NADPH(4−)]: CHEBI:57783; formula C21H26N7O17P3, charge -4; SMILES NC(=O)C1=CN([C@@H]2O[C@H](COP(=O)([O-])OP(=O)([O-])OC[C@H]3O[C@@H](n4cnc5c(N)ncnc54)[C@H](OP(=O)([O-])[O-])[C@@H]3O)[C@@H](O)[C@H]2O)C=CC1
- H(+) [hydron]: CHEBI:15378; formula H, charge 1; SMILES [H+]
Reaction SMILES (left to right): [NH3+]C1CCCC1.NC(=O)C1=CC=C[N+]([C@@H]2O[C@H](COP(=O)([O-])OP(=O)([O-])OC[C@H]3O[C@@H](N4C=NC5=C4N=CN=C5N)[C@H](OP(=O)([O-])[O-])[C@@H]3O)[C@@H](O)[C@H]2O)=C1.[H]O[H]>>O=C1CCCC1.[H][N+]([H])([H])[H].NC(=O)C1=CN([C@@H]2O[C@H](COP(=O)([O-])OP(=O)([O-])OC[C@H]3O[C@@H](N4C=NC5=C4N=CN=C5N)[C@H](OP(=O)([O-])[O-])[C@@H]3O)[C@@H](O)[C@H]2O)C=CC1.[H+]
Status: approved, chemically balanced.
Comment: Published in: Mayol, O., Bastard, K., Beloti, L., Frese, A., Turkenburg, J.P., Petit, J.L., Mariage, A., Debard, A., Pellouin, V., Perret, A., de Berardinis, V., Zaparucha, A., Grogan, G. and Vergne-Vaxelaire, C. A family of native amine dehydrogenases for the asymmetric reductive amination of ketones. Nature Catalysis 2 (2019) 324–333. DOI:10.1038/s41929-019-0249-z
